Text mining of the figure suggests these Homo sapiens genes: STAR, GUCY2C, CD163L1, CYP11A1, HSD3B1, CYP17A1, HSD17B1

Caption: Simplified (‘delta-5-steroids’ formed from pregnenolone are not shown) vertebrate sex steroidogenesis pathway [modified after ()]. Six reactions (solid arrows), though some with low activity, and the enzymes that catalyze (indicated by green color) them appear to be present in mollusks. CYP11A and CYP19A (marked by red color) have not been found in molluscan genomes so far, this supports the notion that two crucial steps - cholesterol side-chain cleavage and aromatization (dashed arrows) - of the classical vertebrate steroid biosynthetic pathway are absent in mollusks.
Paper: From Dark to Light – An Overview of Over 70 Years of Endocrine Disruption Research on Marine Mollusks. István Fodor, et al. Front Endocrinol (Lausanne). 2022;13:903575. PMC9301197, F1
Pathway figure: From Dark to Light – An Overview of Over 70 Years of Endocrine Disruption Research on Marine Mollusks
